Pathway figure: PRV evades the TLR and RLR signaling pathways
Paper: Evasion of the Antiviral Innate Immunity by PRV. Chenlong Wang, et al. Int J Mol Sci. 2024 Dec;25(23). PMC11642419, F2
Candidate Homo sapiens genes, from OCR of the figure and alias matching: TLR4, MAVS, TBK1, TRAF3, IRF3, IRF7, TLR2, TLR5, MYD88, TLR3, TLR7, TLR9, TRAF6

Caption: PRV evades the TLR and RLR signaling pathways. TLRs, which are located on the cell membrane and within endosomes, detect viral components, such as ssRNA, dsRNA, dsDNA, and CpG DNA. Upon recognition, TLRs transmit signals through TRIF and MyD88 adaptors, leading to the activation of IRFs and NF–κB. TLRs can also detect peptides such as cathelicidins, further activating IRF3 and inducing IFN-β production. In the RLR signaling pathway, RIG-I and MDA5 sense viral RNA and signal through MAVS on the outer mitochondrial membrane, triggering the activation of IRFs and NF–κB. Both the TLR and RLR pathways produce interferons and inflammatory factors, which contribute to the antiviral response. PRV-encoded proteins inhibit the TLR and RLR signaling pathways, thereby allowing the virus to evade immune detection and response
